# ruvAB

Organism: Bacillus subtilis 168
Source: DBTBS 4.1

Genes
Genes Synonyms Direction Genome position Function COG ID
ruvA
- 2836165..2836770 COG0632L
ruvB
- 2835150..2836154 COG2255L

Operon evidence: Genome analysis
Reference: Au N, et al. (2005)

Promoters

Binding factor Regulation Location Absolute position Binding seq.(cis-element) Experimental evidence
LexA Negative ND 2836830..2836853 AGAAGCGAACATATGTTAACTTTT Au N, et al. (2005): GS AR DB

Terminator

Terminator sequence Absolute position Position from stop codon Free energy [kcal/mol] Downstream of
TGCTGTTTTGCTTATTATCGGAGCAGTTTTGCATTTTGTCG
        >>>>>       <<<<<
2835098..2835114
36..52
-7.8
ruvB
